SBML model, repository NawelZk/Large_scale_computational_modelling_of_the_M1_and_M2_synovial_macrophages_in_Rheumatoid_Arthritis: M2_model_export_upstream_phenotype_of_interest (part 1 of 2)

Created by CaSQ 1.3.0


Species
- VegfR1/Vegfa_complex: symbol csa252; levels 0-1
- RELA/NFKB1_complex_M2 macrophage: cytoplasm: symbol csa221; levels 0-1
- GNB/GNG/GNAI3_complex: symbol csa266; levels 0-1; fixed
- IKK_complex: symbol csa219; levels 0-1
- NFKB1/TPL2_complex: symbol csa222; levels 0-1; fixed
- NFKBIA/RELA/NFKB1_complex: symbol csa217; levels 0-1; fixed
- CSF1R/CSF1_complex: symbol csa248; levels 0-1
- IL4/IL4Ra_complex: symbol csa253; levels 0-1
- CXCR1/IL8_complex: symbol csa264; levels 0-1
- PRL/PRLR_complex: symbol csa381; levels 0-1
- immune complex_complex: symbol csa216; levels 0-1; fixed
- C5a/C5aR1_complex: symbol csa228; levels 0-1
- RXRa/NUR77_complex: symbol csa232; levels 0-1
- SMAD2/SARA_complex: symbol csa233; levels 0-1; fixed
- SMAD2/SMAD4_complex: symbol csa237; levels 0-1
- STAT3/STAT3_complex: symbol csa243; levels 0-1
- RBL1/E2F4/DP1_complex: symbol csa235; levels 0-1
- IL23R/IL12RB1_complex: symbol csa244; levels 0-1; fixed
- CSFR1R/IL34_complex: symbol csa268; levels 0-1
- IL11Ra/IL6ST/IL11_complex: symbol csa311; levels 0-1; fixed
- VegfR1/vegfb_complex: symbol csa251; levels 0-1
- LIFR/IL6ST/CTF1_complex: symbol csa308; levels 0-1; fixed
- IKK1/IKK2_complex: symbol csa284; levels 0-1
- VegfR2/vegfc/nrp2_complex: symbol csa250; levels 0-1
- vegfc/vegfr3_complex: symbol csa292; levels 0-1
- RELA/NFKB1_complex_M2 macrophage:nucleus: symbol csa220; levels 0-1
- NLRP3 INFLAMMASOME_complex: symbol csa262; levels 0-1
- CCL21/CCR7_complex: symbol csa274; levels 0-1
- immune complex/CD16a_complex: symbol csa226; levels 0-1
- GNB/GNG_complex: symbol csa265; levels 0-1
- EFNB1/EPHB1_complex: symbol csa249; levels 0-1; fixed
- RELA/NFKB1/NFKBIE_complex: symbol csa286; levels 0-1; fixed
- GAS6/MERTK_complex: symbol csa380; levels 0-1
- immune complex/CD32b_complex: symbol csa229; levels 0-1
- IL10R1/IL10R2_complex: symbol csa240; levels 0-1; fixed
- FASL/FAS_complex: symbol csa263; levels 0-1
- CD40LG/ITGB1/ITGA1_complex: symbol csa457; levels 0-1; fixed
- IL23R/IL12RB1/IL23_complex: symbol csa246; levels 0-1
- IL17Ra/IL17Rc/IL17F_complex: symbol csa317; levels 0-1; fixed
- TGFBR1/TGFBR2_complex: symbol csa224; levels 0-1; fixed
- immune complex/CD64_complex: symbol csa225; levels 0-1
- HLA-B/LILRB1_complex: symbol csa395; levels 0-1; fixed
- ITGB1/ITGA1_complex: symbol csa295; levels 0-1; fixed
- IL10R1/IL10R2/IL10_complex: symbol csa241; levels 0-1
- STAT6/STAT6_complex: symbol csa256; levels 0-1
- TGFBR1/TGFBR2/TGFB1_complex: symbol csa223; levels 0-1
- immune complex/CD32a_complex: symbol csa227; levels 0-1
- ITGB1/ITGA1/col4a_complex: symbol csa296; levels 0-1
- JAK1/TYK2_complex: symbol csa459; levels 0-1
- p38 MAP KINASE_phosphorylated_M2 macrophage:nucleus: symbol sa1962; levels 0-1
- MKK3_phosphorylated: symbol sa1966; levels 0-1
- CREB1_phosphorylated: symbol sa1969; levels 0-1; hgnc 2345; GeneID 1385; hgnc CREB1; Ensembl ENSG00000118260; refseq NM_134442; UniProt P16220 CREB1
- c5a: symbol sa1971; levels 0-1; fixed
- p38 MAP KINASE_phosphorylated_M2 macrophage: cytoplasm: symbol sa1973; levels 0-1
- TPL2: symbol sa1977; levels 0-1
- MEK1_phosphorylated: symbol sa1980; levels 0-1
- MEK2_phosphorylated: symbol sa1982; levels 0-1
- ERK1_phosphorylated_M2 macrophage: cytoplasm: symbol sa1985; levels 0-1
- MKK6_phosphorylated: symbol sa1987; levels 0-1
- Bcl2_rna: symbol sa2005; levels 0-1
- XIAP: symbol sa2010; levels 0-1
- PI3K: symbol sa2022; levels 0-1
- AKT1_phosphorylated: symbol sa2024; levels 0-1
- CASP9: symbol sa2026; levels 0-1
- AKT1: symbol sa2029; levels 0-1
- RAF1: symbol sa2031; levels 0-1
- ERK1_phosphorylated_M2 macrophage:nucleus: symbol sa2036; levels 0-1
- MSK1_phosphorylated: symbol sa2038; levels 0-1
- cFLIP: symbol sa2039; levels 0-1
- C/EBPb_phosphorylated: symbol sa2043; levels 0-1
- ASK1: symbol sa2045; levels 0-1
- Prkcd: symbol sa2046; levels 0-1
- NFAT5_phosphorylated: symbol sa2047; levels 0-1; UniProt O94916 NFAT5; hgnc 7774; hgnc NFAT5; Ensembl ENSG00000102908; GeneID 10725; refseq NM_138714
- BCL3_rna: symbol sa2056; levels 0-1
- Vegfc_M2 macrophage: extracellular space: symbol sa2068; levels 0-1
- CD32a: symbol sa2072; levels 0-1
- Syk_phosphorylated: symbol sa2074; levels 0-1
- HCK: symbol sa2076; levels 0-1; fixed
- GAB2_phosphorylated: symbol sa2078; levels 0-1; GeneID 9846; UniProt Q9UQC2 GAB2; refseq NM_080491; Ensembl ENSG00000033327; hgnc 14458; hgnc GAB2
- PLCG2: symbol sa2080; levels 0-1
- PIP2_simple_molecule: symbol sa2081; levels 0-1; fixed
- DAG_simple_molecule: symbol sa2082; levels 0-1
- PRKCD: symbol sa2085; levels 0-1
- SHIP1: symbol sa2088; levels 0-1
- BCL2_M2 macrophage:mitochondrion membrane: symbol sa2089; levels 0-1
- BCL2_M2 macrophage:mitochondrion membrane_active: symbol sa2090; levels 0-1
- BAD: symbol sa2091; levels 0-1; fixed
- CASP3: symbol sa2094; levels 0-1
- CASP7: symbol sa2096; levels 0-1
- CSF1_M2 macrophage: extracellular space: symbol sa2111; levels 0-1
- BAX: symbol sa2113; levels 0-1
- apoptosis_M2_macrophage_phenotype: symbol sa2114; levels 0-1
- proliferation/survival_M2_macrophage_phenotype: symbol sa2122; levels 0-1
- MDM2_phosphorylated: symbol sa2126; levels 0-1
- p53_phosphorylated_M2 macrophage: cytoplasm: symbol sa2127; levels 0-1
- BCL2L1: symbol sa2129; levels 0-1
- Mcl1_rna: symbol sa2132; levels 0-1
- FOXO1: symbol sa2135; levels 0-1
- Bim: symbol sa2139; levels 0-1
- c-Myc_rna: symbol sa2142; levels 0-1
- TGFB1_M2 macrophage: extracellular space: symbol sa2143; levels 0-1
- DAXX: symbol sa2145; levels 0-1
- SMAD2_phosphorylated: symbol sa2146; levels 0-1
- SMAD4: symbol sa2148; levels 0-1; fixed
- p15_rna: symbol sa2151; levels 0-1
- IL10_M2 macrophage: extracellular space: symbol sa2157; levels 0-1
- STAT3: symbol sa2159; levels 0-1
- IL23_M2 macrophage: extracellular space: symbol sa2161; levels 0-1
- Sirt1: symbol sa2162; levels 0-1; fixed
- klf4: symbol sa2166; levels 0-1
- CASP8: symbol sa2174; levels 0-1
- p53: symbol sa2179; levels 0-1
- Shc_phosphorylated: symbol sa2218; levels 0-1
- Grb2: symbol sa2220; levels 0-1
- SOS1: symbol sa2222; levels 0-1
- HRAS: symbol sa2223; levels 0-1
- IL4: symbol sa2228; levels 0-1
- CSF1R: symbol sa2235; levels 0-1; fixed
- cMyc: symbol sa2236; levels 0-1
- cMyc_phosphorylated: symbol sa2238; levels 0-1
- VEGFa_M2 macrophage: extracellular space: symbol sa2245; levels 0-1
- Vegfb_M2 macrophage: extracellular space: symbol sa2246; levels 0-1
- Vegfa_rna: symbol sa2248; levels 0-1
- VegfR1: symbol sa2254; levels 0-1; fixed
- IL4R: symbol sa2255; levels 0-1
- STAT6: symbol sa2257; levels 0-1
- TAK1_phosphorylated: symbol sa2263; levels 0-1
- NLRP3: symbol sa2283; levels 0-1
- Casp1: symbol sa2284; levels 0-1; fixed
- ASC: symbol sa2285; levels 0-1; fixed
- FAS: symbol sa2291; levels 0-1
- FADD: symbol sa2292; levels 0-1
- IL8_M2 macrophage: extracellular space: symbol sa2296; levels 0-1
- GNAI3: symbol sa2299; levels 0-1
- Src: symbol sa2300; levels 0-1
- HBGEF: symbol sa2304; levels 0-1; fixed
- Vegfc_M2 macrophage: secreted components: symbol sa2435; levels 0-1
- IL23_M2 macrophage: secreted components: symbol sa2436; levels 0-1
- IL10_M2 macrophage: secreted components: symbol sa2437; levels 0-1
- FASL_M2 macrophage: secreted components: symbol sa2439; levels 0-1
- CSF1_M2 macrophage: secreted components: symbol sa2441; levels 0-1
- IL8_M2 macrophage: secreted components: symbol sa2442; levels 0-1
- VEGFa_M2 macrophage: secreted components: symbol sa2443; levels 0-1
- Vegfb_M2 macrophage: secreted components: symbol sa2444; levels 0-1
- IL34: symbol sa2479; levels 0-1; fixed
- CCl21: symbol sa2502; levels 0-1; fixed
- IKK2_phosphorylated: symbol sa2572; levels 0-1
- PRKCQ: symbol sa2573; levels 0-1
- SH2D1A: symbol sa2574; levels 0-1; fixed
- IKK1_phosphorylated: symbol sa2577; levels 0-1; fixed
- col4a4: symbol sa2630; levels 0-1; fixed
- TGFB1_M2 macrophage: secreted components: symbol sa3184; levels 0-1; fixed
- GAS6: symbol sa3229; levels 0-1; fixed
- PRL: symbol sa3235; levels 0-1; fixed
- PTPN6: symbol sa3301; levels 0-1
- SYK: symbol sa3303; levels 0-1
- PIK3AP1_phosphorylated: symbol sa3305; levels 0-1
- col4a5: symbol sa3713; levels 0-1; fixed
- JAK2: symbol sa3788; levels 0-1
- JAK1: symbol sa3790; levels 0-1
- PTK2: symbol sa3795; levels 0-1
- TRAF3IP2_phosphorylated: symbol sa3796; levels 0-1
- TRAF6_ubiquitinated: symbol sa3798; levels 0-1
- FASL_M2 macrophage: extracellular space: symbol sa3803; levels 0-1
- DUSP1: symbol sa3806; levels 0-1; fixed
- SMAD7: symbol sa3807; levels 0-1; fixed
- p53_phosphorylated_M2 macrophage:nucleus: symbol sa3808; levels 0-1
- mcl1: symbol sa3809; levels 0-1
- CYLD: symbol sa3810; levels 0-1; fixed

Logical rules
- VegfR1/Vegfa_complex: level 1 if sa2245 = 1 and sa2254 = 1; otherwise 0
   inputs: VEGFa_M2 macrophage: extracellular space (activates), VegfR1 (activates)
   PMID 19707198
- RELA/NFKB1_complex_M2 macrophage: cytoplasm: level 1 if (csa219 = 1 or sa2074 = 1) and csa217 = 1 or csa286 = 1 and csa284 = 1; otherwise 0
   inputs: NFKBIA/RELA/NFKB1_complex (activates), IKK_complex (activates), Syk_phosphorylated (activates), RELA/NFKB1/NFKBIE_complex (activates), IKK1/IKK2_complex (activates)
   PMID 16301742, PMID 12692549, PMID 27014261, PMID 17804627
   Reference hsa04620+4790
- IKK_complex: level 1 if sa2024 = 1 or sa2263 = 1 or sa3798 = 1; otherwise 0
   inputs: AKT1_phosphorylated (activates), TAK1_phosphorylated (activates), TRAF6_ubiquitinated (activates)
   PMID 10837071, PMID 9689078, PMID 18292232, PMID 10795740, PMID 19609947, PMID 22641218
   Reference hsa04620+6885 Reference hsa04151+207 Reference hsa04668+6885
- CSF1R/CSF1_complex: level 1 if sa2235 = 1 and sa2111 = 1; otherwise 0
   inputs: CSF1R (activates), CSF1_M2 macrophage: extracellular space (activates)
   Reference hsa04060+1436
- IL4/IL4Ra_complex: level 1 if sa2228 = 1 and sa2255 = 1; otherwise 0
   inputs: IL4 (activates), IL4R (activates)
   Reference hsa04060+3566
- CXCR1/IL8_complex: level 1 if sa2296 = 1; otherwise 0
   inputs: IL8_M2 macrophage: extracellular space (activates)
   Reference hsa04060+3576
- PRL/PRLR_complex: level 1 if sa3235 = 1; otherwise 0
   inputs: PRL (activates)
- C5a/C5aR1_complex: level 1 if sa1971 = 1; otherwise 0
   inputs: c5a (activates)
- RXRa/NUR77_complex: level 1 if sa2024 = 0; otherwise 0
   inputs: AKT1_phosphorylated (inhibits)
   Reference hsa04151+207
- SMAD2/SMAD4_complex: level 1 if sa2146 = 1 and sa2148 = 1; otherwise 0
   inputs: SMAD2_phosphorylated (activates), SMAD4 (activates)
   Reference hsa04350+4089
- STAT3/STAT3_complex: level 1 if sa2159 = 1; otherwise 0
   inputs: STAT3 (activates)
   PMID 27734410
- RBL1/E2F4/DP1_complex: level 1 if csa237 = 1; otherwise 0
   inputs: SMAD2/SMAD4_complex (activates)
   Reference hsa04350+5933
- CSFR1R/IL34_complex: level 1 if sa2479 = 1 and sa2235 = 1; otherwise 0
   inputs: IL34 (activates), CSF1R (activates)
   Reference hsa04060+146433
- VegfR1/vegfb_complex: level 1 if sa2246 = 1 and sa2254 = 1; otherwise 0
   inputs: Vegfb_M2 macrophage: extracellular space (activates), VegfR1 (activates)
   PMID 15664381
- IKK1/IKK2_complex: level 1 if sa2577 = 1 and sa2572 = 1; otherwise 0
   inputs: IKK1_phosphorylated (activates), IKK2_phosphorylated (activates)
- VegfR2/vegfc/nrp2_complex: level 1 if sa2068 = 1; otherwise 0
   inputs: Vegfc_M2 macrophage: extracellular space (activates)
   PMID 20705758, PMID 18394556
- vegfc/vegfr3_complex: level 1 if sa2068 = 1; otherwise 0
   inputs: Vegfc_M2 macrophage: extracellular space (activates)
   Reference hsa04010+2324
- RELA/NFKB1_complex_M2 macrophage:nucleus: level 1 if csa221 = 1 and sa2046 = 1 and sa2162 = 0; otherwise 0
   inputs: RELA/NFKB1_complex_M2 macrophage: cytoplasm (activates), Prkcd (activates), Sirt1 (inhibits)
   PMID 9824778, PMID 8630106
- NLRP3 INFLAMMASOME_complex: level 1 if sa2283 = 1 and sa2284 = 1 and sa2285 = 1; otherwise 0
   inputs: NLRP3 (activates), Casp1 (activates), ASC (activates)
   PMID 31036962
- CCL21/CCR7_complex: level 1 if sa2502 = 1; otherwise 0
   inputs: CCl21 (activates)
   Reference hsa04062+1236
- immune complex/CD16a_complex: level 1 if csa216 = 1 and csa228 = 1; otherwise 0
   inputs: immune complex_complex (activates), C5a/C5aR1_complex (activates)
   PMID 31057544, PMID 12488432
- GNB/GNG_complex: level 1 if (csa264 = 1 or csa274 = 1) and csa266 = 1; otherwise 0
   inputs: GNB/GNG/GNAI3_complex (activates), CXCR1/IL8_complex (activates), CCL21/CCR7_complex (activates)
   Reference hsa04062+1230
- GAS6/MERTK_complex: level 1 if sa3229 = 1; otherwise 0
   inputs: GAS6 (activates)
- immune complex/CD32b_complex: level 1 if csa216 = 1; otherwise 0
   inputs: immune complex_complex (activates)
- FASL/FAS_complex: level 1 if sa3803 = 1 and sa2291 = 1; otherwise 0
   inputs: FASL_M2 macrophage: extracellular space (activates), FAS (activates)
- IL23R/IL12RB1/IL23_complex: level 1 if csa244 = 1 and sa2161 = 1; otherwise 0
   inputs: IL23R/IL12RB1_complex (activates), IL23_M2 macrophage: extracellular space (activates)
   PMID 16622035
- immune complex/CD64_complex: level 1 if csa216 = 1 and csa228 = 1; otherwise 0
   inputs: immune complex_complex (activates), C5a/C5aR1_complex (activates)
   PMID 31057544, PMID 12488432
- IL10R1/IL10R2/IL10_complex: level 1 if csa240 = 1 and sa2157 = 1; otherwise 0
   inputs: IL10R1/IL10R2_complex (activates), IL10_M2 macrophage: extracellular space (activates)
   PMID 27734410
- STAT6/STAT6_complex: level 1 if sa2257 = 1; otherwise 0
   inputs: STAT6 (activates)
   PMID 20668749
- TGFBR1/TGFBR2/TGFB1_complex: level 1 if sa2143 = 1 and csa224 = 1; otherwise 0
   inputs: TGFB1_M2 macrophage: extracellular space (activates), TGFBR1/TGFBR2_complex (activates)
   Reference hsa04350+7040
- immune complex/CD32a_complex: level 1 if csa216 = 1 and sa2072 = 1 and csa228 = 1; otherwise 0
   inputs: immune complex_complex (activates), CD32a (activates), C5a/C5aR1_complex (activates)
   PMID 31057544, PMID 12488432
- ITGB1/ITGA1/col4a_complex: level 1 if sa2630 = 1 and csa295 = 1 or sa3713 = 1 and csa295 = 1; otherwise 0
   inputs: col4a4 (activates), ITGB1/ITGA1_complex (activates), col4a5 (activates)
   Reference hsa04151+3688
- JAK1/TYK2_complex: level 1 if csa246 = 1 or csa241 = 1 or csa253 = 1; otherwise 0
   inputs: IL23R/IL12RB1/IL23_complex (activates), IL10R1/IL10R2/IL10_complex (activates), IL4/IL4Ra_complex (activates)
   PMID 16622035, PMID 27734410, PMID 7721895
- p38 MAP KINASE_phosphorylated_M2 macrophage:nucleus: level 1 if sa1973 = 1; otherwise 0
   inputs: p38 MAP KINASE_phosphorylated_M2 macrophage: cytoplasm (activates)
   PMID 18006472
- MKK3_phosphorylated: level 1 if sa2045 = 1; otherwise 0
   inputs: ASK1 (activates)
   PMID 11274345, PMID 31780630
   Reference hsa04620+5608
- CREB1_phosphorylated: level 1 if sa2029 = 1 or sa2038 = 1; otherwise 0
   inputs: AKT1 (activates), MSK1_phosphorylated (activates)
   PMID 16150701, PMID 28593137
   Reference hsa04024+5594 Reference hsa04151+207 Reference hsa04668+8986
- p38 MAP KINASE_phosphorylated_M2 macrophage: cytoplasm: level 1 if (sa1966 = 1 or sa1987 = 1 or csa228 = 1) and sa3806 = 0; otherwise 0
   inputs: MKK3_phosphorylated (activates), MKK6_phosphorylated (activates), C5a/C5aR1_complex (activates), DUSP1 (inhibits)
   PMID 10811125, PMID 15313431, PMID 11585703, PMID 12893778
   Reference hsa04620+5606
- TPL2: level 1 if csa222 = 1 and csa219 = 1; otherwise 0
   inputs: NFKB1/TPL2_complex (activates), IKK_complex (activates)
   PMID 12667451
   Reference hsa04620+1326
- MEK1_phosphorylated: level 1 if sa1977 = 1 or sa2031 = 1; otherwise 0
   inputs: TPL2 (activates), RAF1 (activates)
   Reference hsa04620+5604
- MEK2_phosphorylated: level 1 if sa1977 = 1 or sa2031 = 1; otherwise 0
   inputs: TPL2 (activates), RAF1 (activates)
   Reference hsa04620+5605 Reference hsa04151+5894
- ERK1_phosphorylated_M2 macrophage: cytoplasm: level 1 if sa1980 = 1 or sa1982 = 1 or csa228 = 1; otherwise 0
   inputs: MEK1_phosphorylated (activates), MEK2_phosphorylated (activates), C5a/C5aR1_complex (activates)
   PMID 15313431, PMID 10683440
   Reference hsa04620+5594
- MKK6_phosphorylated: level 1 if sa2045 = 1; otherwise 0
   inputs: ASK1 (activates)
   PMID 31780630
   Reference hsa04620+5608
- Bcl2_rna: level 1 if csa220 = 1; otherwise 0
   inputs: RELA/NFKB1_complex_M2 macrophage:nucleus (activates)
   Reference hsa04064+596 Reference hsa04630+596
- XIAP: level 1 if csa220 = 1; otherwise 0
   inputs: RELA/NFKB1_complex_M2 macrophage:nucleus (activates)
   Reference hsa04064+331